Reaction: an oligoglycosyl-(1->4)-D-glucose (MNXM1133360) + an N-acyl-sphingoid base (MNXM1364139) = an oligoglycosyl-(1->4)-beta-D-glucosyl-(1<->1)-ceramide (MNXM742058) + H2O (WATER)
Not balanced or not checked.
Compounds:
- an oligoglycosyl-(1->4)-D-glucose (MNXM1133360; chebi:156536), C6H11O6*, charge 0, SMILES [*]O[C@H]1[C@H](O)[C@@H](O)C(O)O[C@@H]1CO
- an N-acyl-sphingoid base (MNXM1364139; chebi:83273), C4H7NO3*2, charge 0, SMILES [*]C(=O)N[C@@H](CO)[C@@H]([*])O
- an oligoglycosyl-(1->4)-beta-D-glucosyl-(1<->1)-ceramide (MNXM742058; chebi:136875), C10H16NO8*3, charge 0, SMILES [*]O[C@H]1[C@H](O)[C@@H](O)[C@H](OC[C@H](NC([*])=O)[C@@H]([*])O)O[C@@H]1CO
- H2O (WATER; mnx:WATER), H2O, charge 0, SMILES [H]O[H]

The same reaction in each source database:
- Rhea: an oligoglycosyl-(1->4)-beta-D-glucosyl-(1<->1)-ceramide + H2O = an oligoglycosyl-(1->4)-D-glucose + an N-acyl-sphingoid base

Names: endoglycosylceramidase
EC numbers: 3.2.1.123 (endoglycosylceramidase)
Source identifiers: Rhea 22288
MetaNetX MNXR166203
